centrosomal protein CEP350
KEGG ortholog K16768
Symbol: CEP350

## Functional classification
* KEGG Orthology (KO) > Brite Hierarchies > Protein families: genetic information processing > Chromosome and associated proteins
* Chromosome and associated proteins > Eukaryotic type > Centrosome formation proteins > Other centrosome associated proteins

## Genes in model organisms
* Homo sapiens (human): CEP350
* Mus musculus (house mouse): Cep350
* Rattus norvegicus (rat): Cep350
* Danio rerio (zebrafish): cep350

## References
* Yan X et al. A complex of two centrosomal proteins, CAP350 and FOP, cooperates with EB1 in microtubule anchoring. Mol Biol Cell 17:634-44 (2006) doi:10.1091/mbc.E05-08-0810
